Text mining of the figure suggests these Homo sapiens genes: MTOR, EIF4E, RELA

Caption: Schematic illustration of different signaling pathway mediated by α3(IV)NC1. α3(IV)NC1 binds to αVβ3 and α3β1 integrins and inhibit phosphorylation of FAK. Inhibition of FAK activation leads to inhibition of FAK/phosphatidylinositol 3-kinase/eIF4E/4E-BP1. In addition, α3(IV)NC1 also inhibits NFκB-mediated signaling in hypoxic conditions leads to inhibition of COX-2/VEGF/bFGF expressions, resulting in inhibition of hypoxic tumor angiogenesis.
Paper: Regulation of COX-2–mediated signaling by α3 type IV noncollagenous domain in tumor angiogenesis. Chandra Shekhar Boosani, et al. Blood. 2007 Aug 15;110(4):1168-1177. PMC1939900, F6
Pathway figure: Different signaling pathway mediated by A3(IV)NC1
